# SMG1-UPF2-Y14-MAGOH-UPF3B-EIF4A3 complex

Organism: Homo sapiens
Source: CORUM
Cell line: HeLa cells
Purification: coimmunoprecipitation
Reference: PMID 16452507

SMG-1 associates with the known EJC components Upf2, Y14, Magoh, Upf3b, and eIF4A3 through the CD region in the absence of RNA.

Subunits (6):
- UPF3B (UPF3B regulator of nonsense mediated mRNA decay): Regulator of nonsense transcripts 3B
- SMG1 (SMG1 nonsense mediated mRNA decay associated PI3K related kinase): Serine/threonine-protein kinase SMG1
- RBM8A (RNA binding motif protein 8A): RNA-binding protein 8A
- UPF2 (UPF2 regulator of nonsense mediated mRNA decay): Regulator of nonsense transcripts 2
- MAGOH (mago homolog, exon junction complex subunit): Protein mago nashi homolog
- EIF4A3 (eukaryotic translation initiation factor 4A3): Eukaryotic initiation factor 4A-III

Functions: nuclear-transcribed mRNA catabolic process, nonsense-mediated decay
